IDI2 (Homo sapiens): relations recorded in Recon X
The pairs below are inferred automatically from reactions and complexes. Any citations are for those, not for the pair itself.

IDI2 catalyses a step that follows the step catalysed by MVD [PMID 8188698, 8626466, 8806705, 11111079, 17202134, 18823933].
IDI2 catalyses a step that precedes the step catalysed by FDPS [PMID 7295734, 8188698, 8806705, 9741684, 10026212, 11111079 and 3 more].
IDI2 controls consumption of isopentenyl diphosphate(3-) [PMID 8806705, 11111079, 17202134]; prenyl diphosphate(3-) [PMID 11111079].
IDI2 controls production of isopentenyl diphosphate(3-) [PMID 11111079]; prenyl diphosphate(3-) [PMID 11111079, 17202134].